A KEGG ortholog group

Functional classification:
- KEGG Orthology (KO) > Brite Hierarchies > Protein families: metabolism > Cytochrome P450
- Cytochrome P450 > Cytochrome P450, plant type > CYP93 family

Name of this ortholog: cytochrome P450 family 93 subfamily A
KEGG ortholog K24188
Symbol: CYP93A
EC: 1.14.-.-

Genes in model organisms:
- Arabidopsis thaliana (thale cress): CYP93D1
- Oryza sativa japonica (Japanese rice): 4341526

References:
- Schopfer CR and Ebel J. Identification of elicitor-induced cytochrome P450s of soybean (Glycine max L.) using differential display of mRNA. Mol Gen Genet 258:315-22 (1998) PMID:9648734 [CYP93A3]
- Suzuki G et al. Molecular Cloning of a cDNA Encoding Cytochrome P450 CYP93A2 (Accession No. D86531) from Soybean Suspension-Cultured Cells. Plant Physiol 114:747-9 (1997) PMID:9235602 [CYP93A2]
